Folate, tetrahydrofolate in an organism that the file does not name
Subsystem of OptFlux repository model iJK849, a genome-scale metabolic model of an organism that the file does not name. It holds 1 reaction.

1. DHDF
   dhdf + NADPH + H+ => thf + NADP+  (compartment p)